a 1-acyl-sn-glycerol + a 1,2-diacyl-sn-glycerol = a triacyl-sn-glycerol + glycerol
Rhea reaction RHEA:39855

Left side:
- a 1-acyl-sn-glycerol [1-acyl-sn-glycerol]: CHEBI:64683; formula C4H7O4R, charge 0; SMILES *C(=O)OC[C@@H](O)CO
- a 1,2-diacyl-sn-glycerol [1,2-diacyl-sn-glycerol]: CHEBI:17815; formula C5H6O5R2, charge 0; SMILES [1*]C(=O)OC[C@H](CO)OC([2*])=O
Right side:
- a triacyl-sn-glycerol [triacyl-sn-glycerol]: CHEBI:64615; formula C6H5O6R3, charge 0; SMILES [1*]C(=O)OC[C@H](COC([3*])=O)OC([2*])=O
- glycerol: CHEBI:17754; formula C3H8O3, charge 0; SMILES OCC(O)CO
Reaction SMILES (left to right): *C(=O)OC[C@@H](O)CO.[1*]C(=O)OC[C@H](CO)OC([2*])=O>>[1*]C(=O)OC[C@H](COC([3*])=O)OC([2*])=O.OCC(O)CO
Status: approved, chemically balanced.
Specific form of: a 1-acylglycerol + a 1,2-diacylglycerol = a triacylglycerol + glycerol (RHEA:44436)
